Progesterone and breast cancer
Progesterone and breast cancer. Carol A Lange, et al. Womens Health (Lond Engl). ;4(2):151-162. PMC4038907, F4

Phosphorylation (P) of specific sites in PR couples multiple receptor functions, including transcriptional synergy in the presence of steroid hormones and growth factors predicted to activate MAPK and/or CDK2, and nuclear import or export (shuttling) in response to MAPK activation. Rapid ligand-dependent PR downregulation occurs by the ubiquitin–proteasome pathway (degradation). 1. Ligand-binding mediates dissociation of heat-shock proteins and nuclear accumulation of PR. 2. Nuclear PR mediates gene regulation via the classical pathway; phosphorylated PR may recruit regulatory molecules that are phosphoproteins, and function in one or more interconnected processes (transcription, localization and turnover). 3. PR and growth factors activate MAPKs independently via a c-Src kinase-dependent pathway, and this may result in positive regulation of PR action via ‘feedback’ regulation (i.e., direct phosphorylation of liganded PR or co-activators), occurring in both the absence and presence of steroid hormone ligands and on PRE-containing or other PR-regulated gene promoters. 4. Activation of MAPKs by PR provides for regulation of gene targets whose promoters do not contain PREs and are otherwise independent of PR-transcriptional activities but utilize PR-activated MAPKs, such as regulation of the cyclin D1 promoter by ETS factors. 5. MAPK regulation of PR has been shown to mediate nuclear accumulation/shuttling and nuclear export that is coupled to regulation of PR transcriptional events.ER: Estrogen receptor; PR: Progesterone receptor.

Automatic matches of the figure's words to Homo sapiens gene names (unchecked): EGF, GRB2, CDK2, SP1, CCND1
